Automatic matches of the figure's words to Homo sapiens gene names (unchecked): TLR2, TLR4, BAS, NLRP3, S1PR2, CD36, GSDME, OMP
Automatic matches of the figure's words to Mus musculus gene names (unchecked): Tlr2, pl, Bas, Nlrp3, S1pr2, Cd36, Gsdme, Omp, ag

Caption: BAs and other relevant lipids serve as DAMPs and direct inflammatory triggers. BAs (such as DCA and CDCA) are metabolic DAMPs that can activate both signal 1 and 2 of the NLRP3 inflammasome and thereby promoting the secretion of IL-1β, and at high levels, BAs can further open the mitochondrial permeability transition pore and facilitates a very fast pryoprototic death of immune cells. In contrast, some BA species like LCA can also repress NLRP3 inflammasome via activation of TGR5 signals through the cAMP–NF-κB signaling pathway, and can decrease oxidized LDL uptake in macrophages and thereby protecting against on atherosclerotic plaque. Cholesterol crystal (CC) and oxLDL, both of which are regulated by BA signals, are also important DAMPs in activating NLRP3 inflammasome. CC causes lysosomal damage, and thereby activating NLRP3 inflammasome; CC also activate the complement system, which promotes macrophage priming (signal 1) as well as CC phagocytosis and hence, NLRP3 activation. Besides, BAs associated metabolites such as ox-LDL, palmitic acid and saturated fatty acid (SFA) contribute to the pro-inflammation of macrophages through TLR2/4 mediated activation of NLRP3 inflammasome.
Paper: Bile acid coordinates microbiota homeostasis and systemic immunometabolism in cardiometabolic diseases. Baoyi Guan, et al. Acta Pharm Sin B. 2022 May;12(5):2129-2149. PMC9136572, F3
Pathway figure: Bile acid coordinates microbiota homeostasis and systemic immunometabolism in cardiometabolic diseases
